LECT2 Ameliorates Blood–Retinal Barrier Impairment Secondary to Diabetes Via Activation of the Tie2/Akt/mTOR Signaling Pathway
LECT2 Ameliorates Blood–Retinal Barrier Impairment Secondary to Diabetes Via Activation of the Tie2/Akt/mTOR Signaling Pathway. Yuan-Jun Qin, et al. Invest Ophthalmol Vis Sci. 2022 Mar;63(3):7. PMC8934553, F7

Schematic diagram of the effects of LECT2 on vascular permeability in retinal endothelial cells of subjects with diabetes.

Candidate Homo sapiens genes, from OCR of the figure and alias matching: LECT2, MTOR, CDH5
Candidate Mus musculus genes, from OCR of the figure and alias matching: Lect2, Mtor, Cdh5
